EC 4.99.1.9: coproporphyrin ferrochelatase (BRENDA)
BRENDA pathways: heme metabolism
KEGG pathways: Biosynthesis of secondary metabolites; Porphyrin metabolism
MetaCyc pathways: heme b biosynthesis I (aerobic); heme b biosynthesis II (oxygen-independent); heme b biosynthesis IV (Gram-positive bacteria); heme b biosynthesis V (aerobic)

Protein in Bacillus subtilis: studied in [Hansson 1994, Dailey 2015, Al-Karadaghi 1997]; cpfC (P32396) [Hansson 2007, Hansson 1992]
Natural substrates and products in Bacillus subtilis: coproporphyrin III + Fe2+ -> Fe-coproporphyrin III + 2 H+ [Dailey 2015]
Substrates and products in Bacillus subtilis: protoporphyrin IX + Cu2+ -> Cu-protoporphyrin IX + 2 H+ [Hansson 1994]; protoporphyrin IX + Fe2+ -> Fe-protoporphyrin IX + 2 H+ (the enzyme shows no detectable activity with Ca2+, Co2+, Fe3+, Mg2+, or Rb+) [Hansson 1994]; protoporphyrin IX + Zn2+ -> Zn-protoporphyrin IX + 2 H+ [Hansson 1994]; protoporphyrin + Fe2+ -> protoheme + 2 H+ (i.e. reaction of EC 4.99.1.1) [Hansson 1992]; protoporphyrin IX + Zn2+ -> Zn protoporphyrin IX [Hansson 1992]; coproporphyrin III + Co2+ -> Co-coproporphyrin III + 2 H+ (specific activity with Co2+ is 6fold higher than with Fe2+) [Dailey 2015]; coproporphyrin III + Cu2+ -> Cu-coproporphyrin III + 2 H+ (specific activity with Cu2+ is 4.15old higher than with Fe2+) [Dailey 2015]; coproporphyrin III + Ni2+ -> Ni-coproporphyrin III + 2 H+ (specific activity with Ni2+ is 4fold lower than with Fe2+) [Dailey 2015]
Inhibitors (-) in Bacillus subtilis: N-ethylmaleimide (2 mM, 99% inactivation after incubation for 2 h. Protoporphyrin IX or Zn2+ at concentrations of 0.8 mM and 20 mM, respectively, does not protect) [Hansson 1994]; p-chloromercuriphenylsulfonate [Hansson 1994]
KM in Bacillus subtilis: 0.008 mM for protoporphyrin IX (pH 7.2, 30°C. The Km-value for protoporphyrin IX is the same independent of whether Zn2+ or Fe2+ is used in the reaction) [Hansson 1994]; 0.017 mM for Zn2+ (pH 7.2, 30°C) [Hansson 1994]; 0.17 mM for Cu2+ (pH 7.2, 30°C) [Hansson 1994]; 0.0018 mM for coproporphyrin III (pH 7.5, 37°C) [Dailey 2015]
kcat in Bacillus subtilis: 0.4 s-1 for protoporphyrin IX (pH 7.2, 30°C. The Km-value for protoporphyrin IX is the same independent of whether Zn2+ or Fe2+ is used in the reaction) [Hansson 1994]; 0.0078 s-1 for coproporphyrin III (pH 7.5, 37°C) [Dailey 2015]
kcat/KM in Bacillus subtilis: 4.3 mM-1 s-1 for coproporphyrin III (pH 7.5, 37°C) [Dailey 2015]
Function in Bacillus subtilis: metabolism (the enzyme participates in heme biosynthesis) [Hansson 1994]; physiological function (a hemH mutant primarily accumulates protoporphyrin IX) [Hansson 1992]; metabolism (the enzyme catalyzes the terminal step in heme biosynthesis) [Al-Karadaghi 1997]
Localisation in Bacillus subtilis: soluble [Hansson 1992]
Variants in Bacillus subtilis: E264Q (21% of wild-type activity) [Hansson 2007]; E264V (less than 1% of wild-type activity) [Hansson 2007]; H183A (less than 1% of wild-type activity) [Hansson 2007]; H183C (less than 1% of wild-type activity) [Hansson 2007]; H88A (5% of wild-type activity) [Hansson 2007]; K87A (92% of wild-type activity) [Hansson 2007]; Y13F (71% of wild-type activity) [Hansson 2007]
Subunits in Bacillus subtilis: monomer (1 * 40500, SDS-PAGE) [Hansson 1994]; monomer (1 * 35348, calculated from sequence) [Hansson 1994]; x * 40500, SDS-PAGE, x * 35348, calculated [Hansson 1992]
Molecular weight in Bacillus subtilis: 35348 Da (1 * 35348, calculated from sequence) [Hansson 1994]; 40000 Da (gel filtration) [Hansson 1994]; 40500 Da (1 * 40500, SDS-PAGE) [Hansson 1994]; 35348 Da [Hansson 1992]; 40500 Da [Hansson 1992]
pH optimum in Bacillus subtilis: 7.2 (assay at) [Hansson 1994]
pH range in Bacillus subtilis: 6.5-8 (pH 6.5: about 50% of maximal activity, pH 8.0: about 50% of maximal activity) [Hansson 1994]
Temperature optimum in Bacillus subtilis: 30 °C (assay at) [Hansson 1994]
Storage in Bacillus subtilis: -20°C, the purified enzyme is stable for at least five months [Hansson 1994]
Crystal structure in Bacillus subtilis: structure in presence of iron. Only a single iron ion is found in the active site, coordinated in a square pyramidal fashion by two amino acid residues, His183 and Glu264, and three water molecules. This iron ion is not present in the structure of a His183Ala modified ferrochelatase. Insertion of a metal ion into protoporphyrin IX by ferrochelatase occurs from a metal binding site represented by His183 and Glu264 [Hansson 2007]; the three-dimensional structure is determined at 1.9 A resolution by the method of multiple isomorphous replacement. The structural model contains 308 of the 310 amino acid residues of the protein and 198 solvent molecules [Al-Karadaghi 1997]
Cloning in Bacillus subtilis: gene cloned in pUC18, expression in Escherichia coli JM109/pLUGlSe2 [Hansson 1994]; expression in Escherichia coli [Hansson 1992]
Names used in Bacillus subtilis: hemH [Hansson 1994, Hansson 1992, Dailey 2015]

Protein in Listeria monocytogenes: A0A5D5VUB4 [Hofbauer 2020, Gabler 2022, Dali 2023]
Natural substrates and products in Listeria monocytogenes: coproporphyrin III + Fe2+ -> Fe-coproporphyrin III + 2 H+ [Hofbauer 2020, Gabler 2022, Dali 2023]
Substrates and products in Listeria monocytogenes: coproporphyrin III + Fe2+ -> Fe-coproporphyrin III + 2 H+ (the reaction is carried out anaerobically under argon flow and in the dark) [Hofbauer 2020]; when LmCpfC is incubated with both substrates, Fe2+ and coproporphyrin III, Fe-coproporphyrin III (coproheme) is the only detected species [Hofbauer 2020]
Cofactors in Listeria monocytogenes: [2Fe-2S]-center (the enzyme has a C-terminal [2Fe-2S] cluster) [Gabler 2022]
KM in Listeria monocytogenes: Michaelis-Menten kinetics [Hofbauer 2020]; 0.00028 mM for Fe2+ (pH 7.0, 25°C, recombinant enzyme) [Hofbauer 2020]; steady-state kinetics of wild-type and mutant enzymes, overview [Gabler 2022]
kcat in Listeria monocytogenes: 0.132 s-1 for Fe2+ (pH 7.0, 25°C, recombinant enzyme) [Hofbauer 2020]; ligand kon rates, overview [Gabler 2022]
Function in Listeria monocytogenes: evolution (phylogenetic analysis) [Hofbauer 2020]; metabolism (coproporphyrin ferrochelatases (CpfCs) insert ferrous iron into coproporphyrin III yielding coproheme. CpfCs are utilized by prokaryotic, mainly monoderm (Gram-positive) bacteria within the coproporphyrin-dependent (CPD) heme biosynthesis pathway) [Hofbauer 2020]; analysis of the catalytically relevant binding mode of coproporphyrin and coproheme in coproporphyrin ferrochelatase, crystal structures analysis and calorimetric methods, detailed overview. UV-vis absorption spectroscopy of LmCpfC with the substrate coproporphyrin III and the product coproheme, spectral transitions upon binding of coproporphyrin III to apo-LmCpfC shows a biphasic behavior, structure comparisons. Binding of coproporphyrin III or coproheme to apo-LmCpfC has a strong stabilizing effect on the protein, as reflected in the increased thermal stability of the resulting complexes [Hofbauer 2020]; physiological function (coproporphyrin ferrochelatases (CpfCs) insert ferrous iron into coproporphyrin III yielding coproheme. CpfCs are utilized by prokaryotic, mainly monoderm (Gram-positive) bacteria within the coproporphyrin-dependent (CPD) heme biosynthesis pathway) [Hofbauer 2020]; metabolism (coproporphyrin ferrochelatase (CpfC) catalyses the insertion of ferrous iron into the porphyrin ring as the penultimate step within the coproporphyrin-dependent heme biosynthesis pathway. In the protoporphyrin-dependent (PPD) heme biosynthesis pathway, the protoporphyrin ferrochelatase (PpfC) is active, whereas in the coproporphyrin-dependent (CPD) heme biosynthesis pathway, coproporphyrin ferrochelatase (CpfC) is present, enzyme structure comparisons. CPD heme biosynthesis pathway starting from coproporphyrinogen III, overview) [Gabler 2022]; analysis of the interactions of the four-propionate substrate, coproporphyrin III, and the fourpropionate product, iron coproporphyrin III (coproheme), with the CpfC from Listeria monocytogenes, differences with respect to the protoporphyrin IX and heme b complexes in the different CpfC enzymes, ligand binding structures, overview. Tyrosine Y124 in LmCpfC coordinates the propionate at position 2, which is conserved in monoderm CpfCs and is highly important for binding and stabilisation. A tyrosine-serine-threonine triad coordinates the propionate at position 4 [Gabler 2022]; physiological function (coproporpyhrin III is the substrate of coproporphyrin ferrochelatases (CpfCs). These enzymes catalyse the insertion of ferrous iron into the porphyrin ring. This is the penultimate step within the coproporphyrin-dependent heme biosynthesis pathway. In the CPD pathway, CpfC produces iron coproporphyrin III (coproheme), which is the substrate for coproheme decarboxylase (ChdC)) [Gabler 2022]
Function in Listeria monocytogenes: active site architecture of wild-type and R45L mutant coproporphyrin ferrochelatases with bound physiological substrate coproporphyrin III, crystal structure analysis, propionate interactions and porphyrin core deformation, detailed overview. A cleft, build by structural elements of both ferredoxin-like domains, contains several conserved amino acid residues (distal H182 and E263, proximal Y12) and is the porphyrin binding site, where catalysis happens. The monomeric enzyme exhibits two ferredoxin-like domains, each with a four-stranded parallel beta-sheet flanked by alpha-helices. In cpIII-LmCpfC, as well as in the coproheme-bound structure, the porphyrin is oriented in the active site with the propionates 2 and 4 (p2 and p4) pointing to the inner core of the protein, p6 and p7 face towards the protein surface and are much more solvent exposed. In both cpIII and coproheme complexes with LmCpfC the H-bond interactions between the four propionates and six amino acids, Thr14, Arg29, Arg45, Tyr46, Ser53, and Tyr124, are fundamental to the porphyrin stabilization [Dali 2023]
Variants in Listeria monocytogenes: all the non-wild-type LmCpfC variants prove to have a significantly higher koff and consequently a lower affinity. This weaker binding is also reflected in the kon-rate, which is the highest for both tested porphyrin ligands for the wild-type protein [Gabler 2022]; R29L (site-directed mutagenesis, the mutant shows altered ligand binding, kinetics, and thermostability compared to wild-type enzyme) [Gabler 2022]; R45L (site-directed mutagenesis, the mutant shows altered ligand binding, kinetics, and thermostability compared to wild-type enzyme) [Gabler 2022]; S53A (site-directed mutagenesis, the mutant shows altered ligand binding and thermostability compared to wild-type enzyme) [Gabler 2022]; T14V (site-directed mutagenesis, the mutant shows altered ligand binding, kinetics, and thermostability compared to wild-type enzyme) [Gabler 2022]; T14V/Y46F/S53A (site-directed mutagenesis, the mutant shows altered ligand binding, kinetics, and thermostability compared to wild-type enzyme) [Gabler 2022]; Y124F (site-directed mutagenesis, the mutant variant shows the presence of a minor six coordinated low spin (6cLS) species in addition to the 5cHS form, the mutant shows altered ligand binding and thermostability compared to wild-type enzyme) [Gabler 2022]; Y124F (site-directed mutagenesis, the mutant shows altered ligand binding, kinetics, and thermostability compared to wild-type enzyme) [Gabler 2022]; Y46F (site-directed mutagenesis, the mutant shows altered ligand binding and thermostability compared to wild-type enzyme) [Gabler 2022]; R45L (site-directed mutagenesis, the mutant lacks the H-bonding with the propionate at position 6 (p6), determination and analysis of the mutant enzyme structure as apo-enzyme and with bound substrate coproporphyrin III, structure comparison with the wild-type enzyme, overview) [Dali 2023]
pH optimum in Listeria monocytogenes: 7 (assay at) [Hofbauer 2020]
Temperature optimum in Listeria monocytogenes: 25 °C (assay at) [Hofbauer 2020]
Thermal stability in Listeria monocytogenes: binding of coproporphyrin III or coproheme to apo-LmCpfC has a strong stabilizing effect on the protein, as reflected in the increased thermal stability of the resulting complexes [Hofbauer 2020]
Crystal structure in Listeria monocytogenes: purified recombinant His-tagged enzyme in apoform and with bound product coproheme, mixing of 9.5 mg/ml protein with or without bound ligand in solution with 16% w/v PEG 8000, 20% v/v glycerol, and 0.04 M KH2PO4 for the apo-enzyme crystals and with 0.1 M Bis-Tris, pH 5.5, 25% PEG 3350, 0.2 M MgCl2 for the complexed enzyme, 2 days, X-ray diffraction structure determination and analysis, molecular replacement using the PDB structure 2HK6 of BsCpfC enzyme as template [Hofbauer 2020]; purified wild-type and mutant R45L enzymes in apo and in substrate coproporphyrin III-bound forms, apoprotein-LmCpfC is dissolved in 50 mM HEPES, pH 7.4, and mixed with 0.0.05-0.010 mM cpIII in 50 mM HEPES, pH 7.4, the crystallization solution contains 15-25% PEG MME 2000, 0.1 M Bis-Tris, pH 5.8-6.3, and 0.1-0.4 M calcium acetate, mixing of 150 nl each. The LmCpfC R45L mutant in complex with cpIII is crystallized in 18% w/v PEG 8000 and 20% glycerol with a 1:1000 dilution of apo wild-type germination solution containing crushed apo wild-type crystals and 5 mM phosphate buffer, one drop contains 150 nl of 0.35 mM cpIII-R45L protein, 200 nl of mother liquor, and 30 nl of 1:1000 seed solution, X-ray diffraction structure determination and analysis at 1.51 A and 2.64 A resolution, respectively, molecular replacement using the apo-LmCpfC structure (PDB ID 6RWV) and refined to Rfree values of 0.1816 (cpIII-LmCpfC wild-type) and 0.2112 (cpIII-LmCpfC R45L) as templates [Dali 2023]
Cloning in Listeria monocytogenes: gene cpfC, sequence comparisons and phylogenetic analysis, recombinant expression of C-terminally His6-tagged enzyme in Escherichia coli [Hofbauer 2020]
Purification in Listeria monocytogenes: recombinant His-tagged enzyme from Escherichia coli by nickel affinity chromatography and desalting gel filtration [Hofbauer 2020]; the recombinant reconstituted cpIII-LmCpfC complex is purified to monodispersity by gel filtration [Dali 2023]
Renaturation in Listeria monocytogenes: reconstitution of LmCpfC for crystallization with coproheme is performed by the addition of a 1.2 fold molar excess, and the complex is purified by gel filtration [Hofbauer 2020]
Names used in Listeria monocytogenes: CpfC [Hofbauer 2020, Gabler 2022, Dali 2023]; ferrochelatase [Hofbauer 2020]; LmCpfC [Hofbauer 2020]

Protein in Mycobacterium tuberculosis: studied in [Dailey 2015]
Natural substrates and products in Mycobacterium tuberculosis: coproporphyrin III + Fe2+ -> Fe-coproporphyrin III + 2 H+ [Dailey 2015]
Substrates and products in Mycobacterium tuberculosis: coproporphyrin III + Co2+ -> Co-coproporphyrin III + 2 H+ (specific activity with Co2+ is 2.8fold higher than with Fe2+) [Dailey 2015]; coproporphyrin III + Cu2+ -> Cu-coproporphyrin III + 2 H+ (specific activity with Cu2+ is 5.35old higher than with Fe2+) [Dailey 2015]; coproporphyrin III + Ni2+ -> Ni-coproporphyrin III + 2 H+ (specific activity with Ni2+ is 80% compared to activity with Fe2+) [Dailey 2015]
KM in Mycobacterium tuberculosis: 0.0105 mM for coproporphyrin III (pH 7.5, 37°C) [Dailey 2015]
kcat in Mycobacterium tuberculosis: 0.03 s-1 for coproporphyrin III (pH 7.5, 37°C) [Dailey 2015]
kcat/KM in Mycobacterium tuberculosis: 2.9 mM-1 s-1 for coproporphyrin III (pH 7.5, 37°C) [Dailey 2015]
Names used in Mycobacterium tuberculosis: hemH [Dailey 2015]

Protein in Bacillus subtilis 168: cpfC (P32396) [Hansson 2007, Hansson 1992]; studied in [Al-Karadaghi 1997]
Substrates and products in Bacillus subtilis 168: protoporphyrin + Fe2+ -> protoheme + 2 H+ (i.e. reaction of EC 4.99.1.1) [Hansson 1992]; protoporphyrin IX + Zn2+ -> Zn protoporphyrin IX [Hansson 1992]

Protein in Cutibacterium acnes: studied in [Dailey 2015]
Natural substrates and products in Cutibacterium acnes: coproporphyrin III + Fe2+ -> Fe-coproporphyrin III + 2 H+ [Dailey 2015]
Names used in Cutibacterium acnes: hemH (gene name. HemH and HemQ exist as a fusion protein) [Dailey 2015]

Protein in Salmonella enterica subsp. enterica serovar Typhimurium: studied in [Xu 1992]
Function in Salmonella enterica subsp. enterica serovar Typhimurium: physiological function (hemH mutants accumulate all three tetrapyrroles: uroporphyrin, coproporphyrin, and protoporphyrin. Porphyrin accumulation does not occur in these mutants (in a hemA4 background) in the absence of 5-aminolevulinic acid) [Xu 1992]

References:
[Hansson 1994] Hansson, M.; Hederstedt, L. Purification and characterisation of a water-soluble ferrochelatase from Bacillus subtilis (1994), Eur. J. Biochem., 220, 201-208.
[Hansson 2007] Hansson, M.D.; Karlberg, T.; Rahardja, M.A.; Al-Karadaghi, S.; Hansson, M. Amino acid residues His183 and Glu264 in Bacillus subtilis ferrochelatase direct and facilitate the insertion of metal ion into protoporphyrin IX (2007), Biochemistry, 46, 87-94.
[Xu 1992] Xu, K.; Delling, J.; Elliott, T. The genes required for heme synthesis in Salmonella typhimurium include those encoding alternative functions for aerobic and anaerobic coproporphyrinogen oxidation (1992), J. Bacteriol., 174, 3953-3963.
[Hansson 1992] Hansson, M.; Hederstedt, L. Cloning and characterization of the Bacillus subtilis hemEHY gene cluster, which encodes protoheme IX biosynthetic enzymes (1992), J. Bacteriol., 174, 8081-8093.
[Dailey 2015] Dailey, H.A.; Gerdes, S.; Dailey, T.A.; Burch, J.S.; Phillips, J.D. Noncanonical coproporphyrin-dependent bacterial heme biosynthesis pathway that does not use protoporphyrin (2015), Proc. Natl. Acad. Sci. USA, 112, 2210-2215.
[Al-Karadaghi 1997] Al-Karadaghi, S.; Hansson, M.; Nikonov, S.; Jonsson, B.; Hederstedt, L. Crystal structure of ferrochelatase: the terminal enzyme in heme biosynthesis (1997), Structure, 5, 1501-1510.
[Hofbauer 2020] Hofbauer, S.; Helm, J.; Obinger, C.; Djinovic-Carugo, K.; Furtmueller, P.G. Crystal structures and calorimetry reveal catalytically relevant binding mode of coproporphyrin and coproheme in coproporphyrin ferrochelatase (2020), FEBS J., 287, 2779-2796.
[Gabler 2022] Gabler, T.; Sebastiani, F.; Helm, J.; Dali, A.; Obinger, C.; Furtmueller, P.G.; Smulevich, G.; Hofbauer, S. Substrate specificity and complex stability of coproporphyrin ferrochelatase is governed by hydrogen-bonding interactions of the four propionate groups (2022), FEBS J., 289, 1680-1699.
[Dali 2023] Dali, A.; Gabler, T.; Sebastiani, F.; Destinger, A.; Furtmueller, P.G.; Pfanzagl, V.; Becucci, M.; Smulevich, G.; Hofbauer, S. Active site architecture of coproporphyrin ferrochelatase with its physiological substrate coproporphyrin III propionate interactions and porphyrin core deformation (2023), Protein Sci., 32, e4534.